RNA polymerase III transcribes tRNA and 5S rRNA

Organism: Plasmodium falciparum 3D7
Source: Malaria Parasite Metabolic Pathways (MPMP)

Category: Genetic Information Processing > Transcription- Biogenesis of RNA

Proteins in the map:
- 5S ribosomal RNA: PF3D7_1418500
- BRF: PF3D7_1449300 (transcription factor IIIb subunit, putative)
- DNA-directed RNA polymerase III subunit RPC5, putative: PF3D7_1458800
- MAF1 repressor of RNA polymerase III transcription: PF3D7_0416500 (repressor of RNA polymerase III transcription MAF1, putative); PF3D7_0906300 (Maf-like protein, putative)
- MAF-like protein, putative, repressor of RNA polymerase III transcription: PF3D7_1313700 (MAF-like protein, putative)
- RNA Pol III (EC 2.7.7.6): PF3D7_1104700 (DNA-directed RNA polymerase III subunit RPC8, putative); PF3D7_1206600 (DNA-directed RNA polymerase III subunit RPC2, putative); PF3D7_1329000 (DNA-directed RNA polymerase III subunit RPC1, putative); PF3D7_1421400 (DNA-directed RNA polymerase III subunit RPC6, putative); PF3D7_1463400 (DNA-directed RNA polymerase III subunit RPC4, putative)
- SNAPB: PF3D7_1460800 (snRNA-activating protein complex subunit 3, putative)
- SNAPC: PF3D7_1315800 (transcription factor MYB1)
- TBP: PF3D7_1428800 (transcription initiation TFIID-like, putative)
- TFCIII: PF3D7_1210400 (general transcription factor 3C polypeptide 5, putative)
- TFIB: PF3D7_1358200 (RNA polymerase III transcription initiation factor B)
- TFIIA: PF3D7_0716400 (transcription initiation factor IIA subunit 1, putative); PF3D7_1250700 (transcription initiation factor iia subunit 2, putative)
- TFIIIB: PF3D7_0720100 (pre-rRNA-processing protein ESF2, putative); PF3D7_1426100 (transcription factor btf3, putative)
- tRNA: PF3D7_0707000 (tRNA Lysine); PF3D7_0707100 (tRNA Lysine); PF3D7_1339100 (tRNA Methionine); PF3D7_1341000 (tRNA Arginine); PF3D7_1369800 (tRNA Arginine); PF3D7_1370000 (tRNA Arginine); PF3D7_1216800 (tRNA Proline); PF3D7_1339200 (tRNA Proline); PF3D7_0410200 (tRNA Isoleucine); PF3D7_0527800 (tRNA Leucine); PF3D7_0514400 (tRNA Phenylalanine); PF3D7_0702800 (tRNA Tyrosine); PF3D7_0730600 (tRNA Valine); PF3D7_0312700 (tRNA Isoleucine); PF3D7_0730700 (tRNA Threonine); PF3D7_1369900 (tRNA Tryptophan); PF3D7_0403000 (tRNA Asparagine); PF3D7_1370100 (tRNA Cysteine); PF3D7_1355400 (tRNA Threonine); PF3D7_0529600 (tRNA Arginine); PF3D7_0714800 (tRNA Leucine); PF3D7_0620900 (tRNA Leucine); PF3D7_0714700 (tRNA Asparagine); PF3D7_0706800 (tRNA Threonine); PF3D7_0527700 (tRNA Glutamic acid); PF3D7_1337600 (tRNA Serine); PF3D7_0706900 (tRNA Histidine)
